EC 3.1.3.44: [acetyl-CoA carboxylase]-phosphatase

Class: Hydrolases (EC 3.-.-.-) > Acting on ester bonds (EC 3.1.-.-) > Phosphoric monoester hydrolases (EC 3.1.3.-)
Reaction catalysed:
- [acetyl-CoA carboxylase] phosphate + H2O = [acetyl-CoA carboxylase] + phosphate
Comments:
- Simultaneously dephosphorylates and activates EC 6.4.1.2.
- Acts similarly on EC 1.1.1.88, EC 2.4.1.1 and EC 2.4.1.11, and dephosphorylates phosphoprotamine and 4-nitrophenyl phosphate.
- Not identical with EC 3.1.3.17 or EC 3.1.3.43.
